Pdcd11 (MGI:MGI:1341788)
GO-CAM causal activity model. Organism: Mus musculus.

Other statements:
- Pdcd11 (located in cytosol) [direct assay: PMID 10229231]